Reaction: formaldehyde (MNXM1364673) + CO2 (MNXM13) + succinate (MNXM25) + an adenine in DNA (MNXM726874) = 2-oxoglutarate (MNXM1368744) + an N6-methyladenine in DNA (MNXM731690) + O2 (MNXM735438)
Mass and charge balanced.
Compounds:
- formaldehyde (MNXM1364673; chebi:16842), CH2O, charge 0, SMILES [H]C([H])=O
- CO2 (MNXM13; chebi:16526), CO2, charge 0, SMILES O=C=O
- succinate (MNXM25; chebi:30031), C4H4O4, charge -2, SMILES O=C([O-])CCC(=O)[O-]
- an adenine in DNA (MNXM726874; metacycM:DNA-Adenines), C10H11N5O9P2*2, charge -2, SMILES [*]OP(=O)([O-])OC[C@H]1O[C@@H](N2C=NC3=C(N)N=CN=C32)C[C@@H]1OP(=O)([O-])O[*]
- 2-oxoglutarate (MNXM1368744; chebi:16810), C5H4O5, charge -2, SMILES O=C([O-])CCC(=O)C(=O)[O-]
- an N6-methyladenine in DNA (MNXM731690; metacycM:DNA-Containing-N6-Methyladenine), C11H13N5O9P2*2, charge -2, SMILES [*]OP(=O)([O-])OC[C@H]1O[C@@H](N2C=NC3=C(NC)N=CN=C32)C[C@@H]1OP(=O)([O-])O[*]
- O2 (MNXM735438; chebi:15379), O2, charge 0, SMILES O=O

The same reaction in each source database:
- MetaCyc: an N6-methyladenine in DNA + 2-oxoglutarate + dioxygen = an adenine in DNA + formaldehyde + succinate + CO2

Names: DNA N(6)-methyladenine demethylase
EC numbers: 1.14.11.51 (DNA N(6)-methyladenine demethylase)
Source identifiers: MetaCyc RXN-17812
MetaNetX MNXR151040
